# AKR1B1, aldo-keto reductase family 1, member B1 (aldose reductase) (Macaca mulatta)

Lipid-related gene in the LIPID MAPS Proteome Database (LMP013757). Gene ID 705957. UniProt G7MME8.

Map Location: chromosome:3
KEGG pathways: Fructose and mannose metabolism; Galactose metabolism; Glycerolipid metabolism; Metabolic pathways; Pentose and glucuronate interconversions
GO function: oxidoreductase activity (IEA)
Domains: Aldo/keto reductase; Aldo/keto reductase subgroup; Aldo/keto reductase, conserved site; NADP-dependent oxidoreductase domain